N(6)-methyl-2'-deoxyadenosine 3',5'-diphosphate
Rattus norvegicus, Comparative Toxicogenomics Database, MeSH C111914

Interactions in context:
- [N(6)-methyl-2'-deoxyadenosine 3',5'-diphosphate binds to and results in decreased activity of P2RY1 protein] inhibits the reaction [Adenosine Triphosphate results in increased uptake of Calcium] (PMID 16973929)
